EC 3.4.22.8: clostripain (BRENDA) (part 1 of 2)
Reaction: Preferential cleavage: Arg-/-, including Arg-/-Pro, but not Lys-
Class: Hydrolases > Acting on peptide bonds (peptidases) > Cysteine endopeptidases
Synonyms: clostridiopeptidase B, Clostridium histolyticum proteinase B, proteinase, Clostridium histolyticum, B, alpha-clostridipain, clostridiopeptidase, EC 3.4.4.20, clostripain-like protease, alpha-clostripain, CLO

Protein in Hathewaya histolytica: studied in [Nishimura 1993, Mitchell 1971, Fortier 1986a, Fortier 1986b, Gilles 1984, Gilles 1979, Giroux 1978, Mitchell 1977, Emöd 1977, Kula 1976, Siffert 1976, Cole 1971, Encontre 1988, Witte 1996, Mitchell 1968, Kembhavi 1991, Witte 1994, Ullmann 1994, Beardshall 1992, Labrou 2004, Gusman 2001, Gunther 2000, Jozwiak 2005, Guzik 2007, Bhattacharya 2011]; studied in [Jankowska-Steifer 2011]; cloSI (P09870) [Tanaka 2011]; cloSI (P09870) (i.e. Clostridium histolyticum) [Brandhorst 2019, Stahle 2015, Dendo 2015]
Substrates and products in Hathewaya histolytica: succinyl-CoA synthetase + H2O -> ? (the mutant forms of E. coli succinyl-CoA synthetase, W76F and W43,76,248F are more sensitive to proteolysis by clostripain than the wild-type enzyme. No influence of phosphorylation or dephosphorylation state. Argbeta80 is the principal site of inactivation by clostripain) [Nishimura 1993]; L-Arg methyl ester + H2O -> L-Arg + methanol [Mitchell 1971]; the major activity is directed towards the carboxyl peptide linkage of Arg [Mitchell 1971]; N-benzoyl-Arg amide + H2O -> N-benzoyl-Arg + NH3 [Mitchell 1971, Cole 1971, Mitchell 1968]; N-benzoyl-Arg benzyl ester + H2O -> N-benzoyl-Arg + benzyl alcohol [Mitchell 1971]; N-benzoyl-Arg ethyl ester + H2O -> N-benzoyl-Arg + ethanol [Mitchell 1971, Gilles 1979, Mitchell 1977, Siffert 1976, Cole 1971, Mitchell 1968, Ullmann 1994]; N-benzoyl-Arg isopropyl ester + H2O -> N-benzoyl-Arg isopropanol [Mitchell 1971]; N-benzoyl-Arg methyl ester + H2O -> N-benzoyl-Arg + methanol [Mitchell 1971]; Nalpha-benzoyl-L-Arg 2-naphthylamide + H2O -> Nalpha-benzoyl-L-Arg + 2-naphthylamine [Mitchell 1971]; p-nitrophenyl p-guanidinobenzoate + H2O -> p-nitrophenol + p-guanidinobenzoate [Mitchell 1971, Cole 1971]; p-tosyl-Arg methyl ester + H2O -> p-tosyl-Arg + methanol [Mitchell 1971, Cole 1971]; Thr-Ala-Ala + H2O -> ? [Mitchell 1971]; carbobenzoxy-Arg methyl ester + L-Pro-NH2 -> carbobenzoxy-Arg-Pro-NH2 + methanol (no activity with carbobenzoxy-D-Arg methyl ester) [Fortier 1986b]; carbobenzoxy-L-Arg methyl ester + D-Phe-NH2 -> carbobenzoxy-Arg-D-Phe-NH2 + methanol (no activity with carbobenzoxy-D-Arg methyl ester) [Fortier 1986b]; carbobenzoxy-L-Arg methyl ester + D-Trp-NH2 -> carbobenzoxy-Arg-D-Trp-NH2 + methanol (no activity with carbobenzoxy-D-Arg methyl ester) [Fortier 1986b]; carbobenzoxy-L-Arg methyl ester + Gly-NH2 -> carbobenzoxy-Arg-Gly-NH2 + methanol (no activity with carbobenzoxy-D-Arg methyl ester) [Fortier 1986b]; carbobenzoxy-L-Arg methyl ester + L-Phe-NH2 -> carbobenzoxy-Arg-Phe-NH2 + methanol (no activity with carbobenzoxy-D-Arg methyl ester) [Fortier 1986b]; carbobenzoxy-L-Arg methyl ester + L-Trp-NH2 -> carbobenzoxy-Arg-Trp-NH2 + methanol (no activity with carbobenzoxy-D-Arg methyl ester) [Fortier 1986b]; cleaves proteins and synthetic substrates preferentially at the carboxyl group of Arg [Gilles 1979]; parvalbumin + H2O -> ? (exclusive cleavage of the Arg75-Ala76 bond) [Gilles 1979]; Nalpha-benzoyl-Arg p-nitroanilide + H2O -> Nalpha-benzoyl-Arg + p-nitroaniline [Cole 1971]
Substrates and products in Hathewaya histolytica: Nalpha-benzoyl-L-Lys methyl ester + H2O -> Nalpha-benzoyl-L-Lys + methanol [Cole 1971]; Nalpha-benzoyl-Lys methyl ester + H2O -> Nalpha-benzoyl-Lys + methanol [Cole 1971]; Nalpha-p-tosyl-Arg amide + H2O -> Nalpha-p-tosyl-Arg + NH3 [Cole 1971]; histone H3 + H2O -> ? [Encontre 1988]; histone H4 + H2O -> ? [Encontre 1988]; specificity is confined primarily to Arg residues [Mitchell 1968]; p-tosyl-Arg methyl ester + H2O -> p-tosyl-Arg + methanol (N-alpha-p-tosyl-L-Arg methyl ester) [Mitchell 1968]; maleyl-Tyr-Arg ethyl ester + H2O -> ? [Ullmann 1994]; cholecystokinin + H2O -> cholecystokinin 8 (cleavage of large forms of cholecystokinin) [Beardshall 1992]; N-Benzoyl-L-Arg ethyl ester + H2O -> N-Benzoyl-L-Arg + ethanol [Labrou 2004]; N-benzoyl-DL-arginine 4-nitroanilide + H2O -> N-benzoyl-DL-arginine + 4-nitroaniline [Gusman 2001]; benzoyl-Arg ethyl ester + 3-amino-propionamide -> ethanol + benzoyl-Arg-3-amino-propionamide [Gunther 2000]; benzoyl-Arg ethyl ester + 3-amino-propionic acid methyl ester -> ethanol + benzoyl-Arg-3-amino-propionic acid methyl ester [Gunther 2000]; benzoyl-Arg ethyl ester + 4-amino-butyramide -> ethanol + benzoyl-Arg-4-amino-butyramide [Gunther 2000]; benzoyl-Arg ethyl ester + 4-amino-butyric acid methyl ester -> ethanol + benzoyl-Arg-4-amino-butyric acid methyl ester [Gunther 2000]; benzoyl-Arg ethyl ester + 5-amino-pentanoic acid -> ethanol + benzoyl-Arg-5-amino-pentanoic acid [Gunther 2000]; benzoyl-Arg ethyl ester + 5-amino-pentanoic acid amide -> ethanol + benzoyl-Arg-5-amino-pentanoic acid amide [Gunther 2000]; benzoyl-Arg ethyl ester + 5-amino-pentanoic acid methyl ester -> ethanol + benzoyl-Arg-5-amino-pentanoic acid methyl ester [Gunther 2000]; benzoyl-Arg ethyl ester + 6-amino-hexanoic acid -> ethanol + benzoyl-Arg-6-amino-hexanoic acid [Gunther 2000]; benzoyl-Arg ethyl ester + 6-amino-hexanoic acid amide -> ethanol + benzoyl-Arg-6-amino-hexanoic acid amide [Gunther 2000]; benzoyl-Arg ethyl ester + 6-amino-hexanoic acid methyl ester -> ethanol + benzoyl-Arg-6-amino-hexanoic acid methyl ester [Gunther 2000]; benzoyl-Arg ethyl ester + 9-amino-nonanoic acid -> ethanol + benzoyl-Arg-9-amino-nonanoic acid [Gunther 2000]; benzoyl-Arg ethyl ester + 9-amino-nonanoic acid amide -> ethanol + benzoyl-Arg-9-amino-nonanoic acid amide [Gunther 2000]; benzoyl-Arg ethyl ester + 9-amino-nonanoic acid methyl ester -> ethanol + benzoyl-Arg-9-amino-nonanoic acid methyl ester [Gunther 2000]; benzoyl-Phe 4-guanidinephenyl ester + 2-amino-4-methyl-pentan-1-ol -> 4-guanidinephenol + benzoyl-Phe-2-amino-4-methyl-pentan-1-ol [Gunther 2000]
Substrates and products in Hathewaya histolytica: benzoyl-Phe 4-guanidinephenyl ester + 3-amino-propane-1,2-diol -> 4-guanidinephenol + benzoyl-Phe-3-amino-propane-1,2-diol [Gunther 2000]; benzoyl-Phe 4-guanidinephenyl ester + 3-amino-propanol -> 4-guanidinephenol + benzoyl-Phe-3-amino-propanol [Gunther 2000]; benzoyl-Phe 4-guanidinephenyl ester + 5-amino-pentanol -> 4-guanidinephenol + benzoyl-Phe-5-amino-pentanol [Gunther 2000]; benzoyl-Phe 4-guanidinephenyl ester + cycloheptylamine -> 4-guanidinephenol + benzoyl-Phe-cycloheptylamide [Gunther 2000]; benzoyl-Phe 4-guanidinephenyl ester + pentylamine -> 4-guanidinephenol + benzoyl-Phe-pentylamide [Gunther 2000]; benzoyl-Phe 4-guanidinephenyl ester + propylamine -> 4-guanidinephenol + benzoyl-Phe-propylamide [Gunther 2000]; clostripain enhanced phagocytosis of apoptotic neutrophils by macrophages [Guzik 2007]; Nalpha-benzoyl-DL-arginine-4-nitroanilide + H2O -> Nalpha-benzoyl-DL-arginine + 4-nitroaniline [Bhattacharya 2011]; acyl-L-lysine-4-nitroanilide + H2O -> acyl-L-lysine + 4-nitroaniline [Tanaka 2011]; Nalpha-benzoyl-L-arginine-4-nitroanilide + H2O -> Nalpha-benzoyl-L-arginine + 4-nitroaniline (the enzyme exhibits strict specificity for arginine at the P1 position, the enzyme displays 2fold higher specific activity with N-benzoyl-L-arginine-4-nitroanilide compared to acyl-L-lysine-4-nitroanilide) [Tanaka 2011]; Nalpha-benzoyl-L-arginine ethyl ester + H2O -> ? [Jankowska-Steifer 2011]
Metals and ions in Hathewaya histolytica: Ca2+ (enhances esterase activity) [Mitchell 1971]; Ca2+ (1 mM, 50% enhancement) [Mitchell 1968]; Ca2+ (half-maximal activity at 0.195 mM) [Kembhavi 1991]
Inhibitors (-) in Hathewaya histolytica: ADP (proteolysis of succinyl-CoA synthetase) [Nishimura 1993]; ATP (proteolysis of succinyl-CoA synthetase) [Nishimura 1993]; Borate (partial inhibition) [Mitchell 1971]; butylguanidine (most effective competitive inhibitor, hydrolysis of benzoyl-Arg ethyl ester) [Mitchell 1971]; Cd2+ [Mitchell 1971]; citrate (partial inhibition) [Mitchell 1971]; Co2+ [Mitchell 1971]; Cu2+ [Mitchell 1971]; EDTA [Mitchell 1971, Mitchell 1968]; H2O2 (complete regeneration by reduction with dithiothreitol) [Mitchell 1971]; K+ [Mitchell 1971]; Na+ [Mitchell 1971]; PCMB [Mitchell 1971]; Polyarginine (hydrolysis of benzoyl-Arg ethyl ester) [Mitchell 1971]; polylysine (hydrolysis of benzoyl-Arg ethyl ester) [Mitchell 1971]; RCM RNase (hydrolysis of benzoyl-Arg ethyl ester) [Mitchell 1971]; Tris (partial inhibition) [Mitchell 1971]; Veronal (partial inhibition) [Mitchell 1971]; 5,5'-dithiobis(2-nitrobenzoate) [Gilles 1979]; diisopropylfluorophosphate [Gilles 1979]; iodoacetate [Gilles 1979, Kembhavi 1991]; macroglobulin (alpha2-macroglobulin from human plasma, inhibits both the amidase and protease activity. Macroglobulin from rat and dog plasma) [Gilles 1979]; N-alpha-p-tosyl-L-Lys chloromethyl ketone [Gilles 1979]; antipain (potent clostridiopeptidase B-induced kinin release in dog plasma) [Giroux 1978]; leupeptin (potent clostridiopeptidase B-induced kinin release in dog plasma) [Giroux 1978]; ovoinhibitor (0.05 mM, 55% reduced amidase activity) [Giroux 1978]; Trypsin inhibitor (50% inhibition of amidase activity at 0.04 mM; Kunitz soybean trypsin inhibitor) [Giroux 1978]; N-alpha-p-tosyl-L-Lys chloromethyl ketone (competitive) [Mitchell 1977]; N-alpha-p-nitrobenzyloxycarbonyl-Arg chloromethyl ketone (irreversible) [Siffert 1976]; Trypsin inhibitor (soy bean trypsin inhibitor, competitive) [Siffert 1976]; benzamidine [Cole 1971]; Butylamine [Cole 1971]; butylguanidine [Cole 1971]; ethylamine [Cole 1971]; Ethylguanidine [Cole 1971]; methylamine [Cole 1971]; methylguanidine [Cole 1971]; N-Alpha-p-tosyl-L-homoarginine methyl ester [Cole 1971]; N-Alpha-p-tosyl-L-norarginine methyl ester [Cole 1971]; Propylamine [Cole 1971]; propylguanidine [Cole 1971]; Cd2+ (0.01 mM, 30% inhibition) [Mitchell 1968]; Co2+ (0.01 mM, 50% inhibition) [Mitchell 1968]; Cu2+ (0.01 mM, 30% inhibition) [Mitchell 1968]; H2O2 [Mitchell 1968]; K+ (100 mM, 40% inhibition) [Mitchell 1968]; Na+ (100 mM, 40% inhibition) [Mitchell 1968]; Aprotinin [Kembhavi 1991]; benzamidine (weak) [Kembhavi 1991]
Inhibitors (-) in Hathewaya histolytica: benzyloxycarbonyl-Phe-Lys-CH2S(CH3)2 (irreversible) [Kembhavi 1991]; diethyldicarbonate [Kembhavi 1991]; iodoacetamide [Kembhavi 1991]; L-3-carboxy-2,3-trans-epoxypropionyl-leucylamido-(4-guanidino)butane (i.e. compounds E-64) [Kembhavi 1991]; leupeptin (reversible) [Kembhavi 1991]; Trypsin inhibitor (Kunitz soybean trypsin inhibitor; limabean trypsin inhibitor) [Kembhavi 1991]; tosyl-Lys-chloromethane [Ullmann 1994]; benzylamidinyl-diazo dichlorotriazine (effective protection by N-benzoyl-L-Arg ethyl ester) [Labrou 2004]; benzamidine (0.035 mM, 28% inhibition) [Gusman 2001]; E-64 (0.035 mM, 68% inhibition) [Gusman 2001]; histatin 5 (23.6 nM, 50% inhibition, competitive. The salivary protein could be used for the prevention or treatment of topical infactions such as those caused by Clostridium histolyticum) [Gusman 2001]; iodoacetic acid (0.035 mM, 13% inhibition) [Gusman 2001]; leupeptin (0.035 mM, complete inhibition) [Gusman 2001]; no inhibition by 0.035 PMSF [Gusman 2001]; N-tosyl-Lys-chloromethylketone (0.035 mM, complete inhibition) [Gusman 2001]; L-1-chloro-3-[4-tosylamido]-7-amino-2-heptanone (complete inhibition) [Jozwiak 2005]; phenylmethylsulfonyl fluoride (complete inhibition) [Jozwiak 2005]; diallyl-2,4,4,9-tetramethyl-2,3,4,5-tetrahydro-1H-benzo[b][1,4]diazepin-2-ylphosphonate [Bhattacharya 2011]; diallyl-2,4,4-trimethyl-2,3,4,5-tetrahydro-1H-benzo[b][1,4]diazepin-2-ylphosphonate [Bhattacharya 2011]; diallyl-7,8-dichloro-2,4,4-trimethyl-2,3,4,5-tetrahydro-1H-benzo[b][1,4]diazepin-2-ylphosphonate [Bhattacharya 2011]; diallyl-7-benzoyl-2,4,4-trimethyl-2,3,4,5-tetrahydro-1H-benzo[b][1,4]diazepin-2-ylphosphonate [Bhattacharya 2011]; dibutyl-2,4,4,9-tetramethyl-2,3,4,5-tetrahydro-1H-benzo[b][1,4]diazepin-2-ylphosphonate [Bhattacharya 2011]; dibutyl-2,4,4-trimethyl-2,3,4,5-tetrahydro-1H-benzo[b][1,4]diazepin-2-ylphosphonate [Bhattacharya 2011]; dibutyl-7,8-dichloro-2,4,4-trimethyl-2,3,4,5-tetrahydro-1H-benzo[b][1,4]diazepin-2-ylphosphonate [Bhattacharya 2011]; dibutyl-7-benzoyl-2,4,4-trimethyl-2,3,4,5-tetrahydro-1H-benzo-[b][1,4]diazepin-2-ylphosphonate [Bhattacharya 2011]; diethyl-2,4,4,9-tetramethyl-2,3,4,5-tetrahydro-1H-benzo[b][1,4]diazepin-2-ylphosphonate [Bhattacharya 2011]; diethyl-2,4,4-trimethyl-8-nitro-2,3,4,5-tetrahydro-1H-benzo-[b][1,4]diazepin-2-ylphosphonate [Bhattacharya 2011]; diethyl-7,8-dichloro-2,4,4-trimethyl-2,3,4,5-tetrahydro-1H-benzo[b][1,4]diazepin-2-ylphosphonate [Bhattacharya 2011]; diethyl-7-benzoyl-2,4,4-trimethyl-2,3,4,5-tetrahydro-1H-benzo-[b][1,4]diazepin-2-ylphosphonate [Bhattacharya 2011]
Inhibitors (-) in Hathewaya histolytica: dimethyl-2,4,4-trimethyl-2,3,4,5-tetrahydro-1H-benzo-[b]-[1,4]diazepin-2-ylphosphonate [Bhattacharya 2011]; dimethyl-2,4,4-trimethyl-8-nitro-2,3,4,5-tetrahydro-1H-benzo-[b][1,4]diazepin-2-ylphosphonate [Bhattacharya 2011]; dimethyl-7,8-dichloro-2,4,4-trimethyl-2,3,4,5-tetrahydro-1H-benzo[b][1,4]diazepin-2-ylphosphonate [Bhattacharya 2011]; dimethyl-7-benzoyl-2,4,4-trimethyl-2,3,4,5-tetrahydro-1H-benzo[b][1,4]diazepin-2-ylphosphonate [Bhattacharya 2011]; Nalpha-tosyl-L-lysine chloromethylketone (complete inhibition at 0.01 mg/ml) [Jankowska-Steifer 2011]
Ki in Hathewaya histolytica: 0.01 mM for Co2+ [Mitchell 1968]; 0.00001 mM for histatin 5 (pH 7.4, 25°C) [Gusman 2001]
IC50 in Hathewaya histolytica: 0.032 mM for diallyl-2,4,4-trimethyl-2,3,4,5-tetrahydro-1H-benzo[b][1,4]diazepin-2-ylphosphonate (in 100 mM Tris-HCl buffer, pH 7.4, at 37°C) [Bhattacharya 2011]; 0.036 mM for diallyl-7-benzoyl-2,4,4-trimethyl-2,3,4,5-tetrahydro-1H-benzo[b][1,4]diazepin-2-ylphosphonate (in 100 mM Tris-HCl buffer, pH 7.4, at 37°C) [Bhattacharya 2011]; 0.07 mM for dimethyl-7-benzoyl-2,4,4-trimethyl-2,3,4,5-tetrahydro-1H-benzo[b][1,4]diazepin-2-ylphosphonate (in 100 mM Tris-HCl buffer, pH 7.4, at 37°C) [Bhattacharya 2011]; 0.08 mM for diethyl-2,4,4,9-tetramethyl-2,3,4,5-tetrahydro-1H-benzo[b][1,4]diazepin-2-ylphosphonate (in 100 mM Tris-HCl buffer, pH 7.4, at 37°C) [Bhattacharya 2011]; 0.09 mM for diallyl-7,8-dichloro-2,4,4-trimethyl-2,3,4,5-tetrahydro-1H-benzo[b][1,4]diazepin-2-ylphosphonate (in 100 mM Tris-HCl buffer, pH 7.4, at 37°C) [Bhattacharya 2011]; 0.14 mM for dibutyl-7,8-dichloro-2,4,4-trimethyl-2,3,4,5-tetrahydro-1H-benzo[b][1,4]diazepin-2-ylphosphonate (in 100 mM Tris-HCl buffer, pH 7.4, at 37°C) [Bhattacharya 2011]; 0.15 mM for diallyl-2,4,4,9-tetramethyl-2,3,4,5-tetrahydro-1H-benzo[b][1,4]diazepin-2-ylphosphonate (in 100 mM Tris-HCl buffer, pH 7.4, at 37°C) [Bhattacharya 2011]; 0.175 mM for dibutyl-2,4,4,9-tetramethyl-2,3,4,5-tetrahydro-1H-benzo[b][1,4]diazepin-2-ylphosphonate (in 100 mM Tris-HCl buffer, pH 7.4, at 37°C) [Bhattacharya 2011]; 0.22 mM for diethyl-7,8-dichloro-2,4,4-trimethyl-2,3,4,5-tetrahydro-1H-benzo[b][1,4]diazepin-2-ylphosphonate (in 100 mM Tris-HCl buffer, pH 7.4, at 37°C) [Bhattacharya 2011]; 0.278 mM for dimethyl-2,4,4-trimethyl-2,3,4,5-tetrahydro-1H-benzo-[b]-[1,4]diazepin-2-ylphosphonate (in 100 mM Tris-HCl buffer, pH 7.4, at 37°C) [Bhattacharya 2011]; 0.3 mM for dibutyl-2,4,4-trimethyl-2,3,4,5-tetrahydro-1H-benzo[b][1,4]diazepin-2-ylphosphonate (IC50 above 0.3 mM, in 100 mM Tris-HCl buffer, pH 7.4, at 37°C) [Bhattacharya 2011]; 0.3 mM for dimethyl-2,4,4-trimethyl-8-nitro-2,3,4,5-tetrahydro-1H-benzo-[b][1,4]diazepin-2-ylphosphonate (IC50 above 0.3 mM, in 100 mM Tris-HCl buffer, pH 7.4, at 37°C) [Bhattacharya 2011]; 0.3 mM for diethyl-7-benzoyl-2,4,4-trimethyl-2,3,4,5-tetrahydro-1H-benzo-[b][1,4]diazepin-2-ylphosphonate (IC50 above 0.3 mM, in 100 mM Tris-HCl buffer, pH 7.4, at 37°C) [Bhattacharya 2011]; 0.3 mM for dibutyl-7-benzoyl-2,4,4-trimethyl-2,3,4,5-tetrahydro-1H-benzo-[b][1,4]diazepin-2-ylphosphonate (IC50 above 0.3 mM, in 100 mM Tris-HCl buffer, pH 7.4, at 37°C) [Bhattacharya 2011]; 0.49 mM for diethyl-2,4,4-trimethyl-8-nitro-2,3,4,5-tetrahydro-1H-benzo-[b][1,4]diazepin-2-ylphosphonate (in 100 mM Tris-HCl buffer, pH 7.4, at 37°C) [Bhattacharya 2011]
IC50 in Hathewaya histolytica: 0.78 mM for dimethyl-7,8-dichloro-2,4,4-trimethyl-2,3,4,5-tetrahydro-1H-benzo[b][1,4]diazepin-2-ylphosphonate (in 100 mM Tris-HCl buffer, pH 7.4, at 37°C) [Bhattacharya 2011]
KM in Hathewaya histolytica: 0.022 mM for p-toluenesulfonyl-L-Arg methyl ester [Mitchell 1971, Cole 1971]; 0.22 mM for benzoyl-Arg ethyl ester [Mitchell 1971]; 0.25 mM for Thr-Ala-Ala [Mitchell 1971]; 1.3 mM for N-benzoyl-L-Arg amide [Mitchell 1971, Cole 1971]; 2.5 mM for p-Nitrophenyl p-guanidinobenzoate [Mitchell 1971]; 0.26 mM for alpha-benzoyl-Arg ethyl ester [Gilles 1979]; 0.235 mM for alpha-benzoyl-Arg ethyl ester [Mitchell 1977]; 0.174 mM for alpha-benzoyl-Arg ethyl ester [Siffert 1976]; effect of pH-value on Km-value for the hydrolysis of alpha-benzoyl-Arg ethyl ester, effect of temperature on Km-values [Cole 1971]; 0.24-0.25 mM for alpha-benzoyl-Arg ethyl ester (depending on assay method) [Cole 1971]; 0.25 mM for Nalpha-p-tosyl-L-Arg amide [Cole 1971]; 0.26 mM for p-Nitrophenyl p-guanidinobenzoate [Cole 1971]; 0.8 mM for p-toluenesulfonyl-L-Arg methyl ester [Cole 1971]; 3 mM for Nalpha-benzoyl-L-Lys methyl ester [Cole 1971]; 0.16 mM for benzoyl-Arg ethyl ester [Ullmann 1994]; 0.36 mM for maleyl-Tyr-Arg ethyl ester [Ullmann 1994]; 0.3 mM for Nalpha-benzoyl-L-arginine-4-nitroanilide (purified recombinant enzyme, in 50 mM Tris-HCl, 5 mM dithiothreitol, and 5 mM CaCl2, at pH 7.5 and 25°C) [Tanaka 2011]; 0.34 mM for Nalpha-benzoyl-L-arginine-4-nitroanilide (commercial enzyme preparation, in 50 mM Tris-HCl, 5 mM dithiothreitol, and 5 mM CaCl2, at pH 7.5 and 25°C) [Tanaka 2011]
kcat in Hathewaya histolytica: 580 s-1 for alpha-benzoyl-Arg ethyl ester [Gilles 1979]; 643 s-1 for alpha-benzoyl-Arg ethyl ester [Mitchell 1977]; effect of pH-value on the turnover-number for hydrolysis of alpha-benzoyl-Arg ethyl ester, effect of temperature on turnover numbers [Cole 1971]; 9.8 s-1 for Nalpha-p-tosyl-L-Arg methyl ester [Cole 1971]; 10 s-1 for Nalpha-p-tosyl-L-Arg amide [Cole 1971]; 22 s-1 for Nalpha-benzoyl-L-Lys methyl ester [Cole 1971]; 31 s-1 for p-Nitrophenyl p-guanidinobenzoate [Cole 1971]; 86 s-1 for p-toluenesulfonyl-L-Arg methyl ester [Cole 1971]; 87 s-1 for N-benzoyl-L-Arg amide [Cole 1971]; 91-92 s-1 for alpha-benzoyl-Arg ethyl ester (depending on assay method) [Cole 1971]; 824 s-1 for maleyl-Tyr-Arg ethyl ester [Ullmann 1994]; 1170 s-1 for benzoyl-Arg ethyl ester [Ullmann 1994]; 38.8 s-1 for Nalpha-benzoyl-L-arginine-4-nitroanilide (commercial enzyme preparation, in 50 mM Tris-HCl, 5 mM dithiothreitol, and 5 mM CaCl2, at pH 7.5 and 25°C) [Tanaka 2011]; 69.5 s-1 for Nalpha-benzoyl-L-arginine-4-nitroanilide (purified recombinant enzyme, in 50 mM Tris-HCl, 5 mM dithiothreitol, and 5 mM CaCl2, at pH 7.5 and 25°C) [Tanaka 2011]
kcat/KM in Hathewaya histolytica: 116 mM-1 s-1 for Nalpha-benzoyl-L-arginine-4-nitroanilide (commercial enzyme preparation, in 50 mM Tris-HCl, 5 mM dithiothreitol, and 5 mM CaCl2, at pH 7.5 and 25°C) [Tanaka 2011]; 234 mM-1 s-1 for Nalpha-benzoyl-L-arginine-4-nitroanilide (purified recombinant enzyme, in 50 mM Tris-HCl, 5 mM dithiothreitol, and 5 mM CaCl2, at pH 7.5 and 25°C) [Tanaka 2011]
Specific activity in Hathewaya histolytica: 625.5 µmol/min/mg [Gilles 1979]; 66 µmol/min/mg [Mitchell 1968]; 0.022 µmol/min/mg (commercial enzyme preparation, using acyl-L-lysine-4-nitroanilide as substrate, in 50 mM Tris-HCl, 5 mM dithiothreitol, and 5 mM CaCl2, at pH 7.5 and 25°C) [Tanaka 2011]; 0.039 µmol/min/mg (purified recombinant enzyme, using acyl-L-lysine-4-nitroanilide as substrate, in 50 mM Tris-HCl, 5 mM dithiothreitol, and 5 mM CaCl2, at pH 7.5 and 25°C) [Tanaka 2011]; 0.119 µmol/min/mg (culture supernatant, using Nalpha-benzoyl-L-arginine-4-nitroanilide as substrate, in 50 mM Tris-HCl, 5 mM dithiothreitol, and 5 mM CaCl2, at pH 7.5 and 25°C) [Tanaka 2011]; 61.2 µmol/min/mg (recombinant enzyme after 515fold purification, using Nalpha-benzoyl-L-arginine-4-nitroanilide as substrate, in 50 mM Tris-HCl, 5 mM dithiothreitol, and 5 mM CaCl2, at pH 7.5 and 25°C) [Tanaka 2011]
Localisation in Hathewaya histolytica: extracellular [Stahle 2015]
Post-translational modification in Hathewaya histolytica: proteolytic modification (the clostripain core protein is composed of the light and the heavy chain subunits linked by a nonapeptide into a single polypeptide chain. Linker removal is due to autocatalytic processing yielding active heterodimeric enzyme. The linker nonapeptide serves as an important transient intramolecular inhibitor in the cellular self-defense program evolved by the natural host Clostridium histolyticum) [Witte 1996]
Variants in Hathewaya histolytica: C231S (heterodimer formation is largely impaired) [Witte 1996]; H176A (no activity against N-benzoyl-L-Arg ethyl ester) [Labrou 2004]
Subunits in Hathewaya histolytica: x * 15400, calculation from amino acid analysis [Gilles 1984]; x * 12500, x * 43000, SDS-PAGE with or without 2-mercaptoethanol [Gilles 1979]; heterodimer (1 * 38000 + 1 * 15000, SDS-PAGE) [Tanaka 2011]; heterodimer (1 * 38061 + 1 * 14929, purified recombinant enzyme, MALDI-TOF mass spectrometry) [Tanaka 2011]; heterodimer (1 * 38067 + 1 * 14947, commercial enzyme preparation, MALDI-TOF mass spectrometry) [Tanaka 2011]; heterodimer (1 * 38091 + 1 * 14957, purified recombinant enzyme, calculated from amino acid sequence) [Tanaka 2011]
Molecular weight in Hathewaya histolytica: 50000 Da [Mitchell 1971]; 15400 Da (x * 15400, calculation from amino acid analysis) [Gilles 1984]; 12500 Da (x * 12500, x * 43000, SDS-PAGE with or without 2-mercaptoethanol) [Gilles 1979]; 38000 Da (gel filtration) [Gilles 1979]; 43000 Da (x * 12500, x * 43000, SDS-PAGE with or without 2-mercaptoethanol) [Gilles 1979]; 50000 Da (analytical ultracentrifugation) [Gilles 1979]; 50000 Da (equilibrium sedimentation) [Mitchell 1968]; 14929 Da (1 * 38061 + 1 * 14929, purified recombinant enzyme, MALDI-TOF mass spectrometry) [Tanaka 2011]; 14947 Da (1 * 38067 + 1 * 14947, commercial enzyme preparation, MALDI-TOF mass spectrometry) [Tanaka 2011]; 14957 Da (1 * 38091 + 1 * 14957, purified recombinant enzyme, calculated from amino acid sequence) [Tanaka 2011]; 15000 Da (1 * 38000 + 1 * 15000, SDS-PAGE) [Tanaka 2011]; 38000 Da (1 * 38000 + 1 * 15000, SDS-PAGE) [Tanaka 2011]; 38061 Da (1 * 38061 + 1 * 14929, purified recombinant enzyme, MALDI-TOF mass spectrometry) [Tanaka 2011]; 38067 Da (1 * 38067 + 1 * 14947, commercial enzyme preparation, MALDI-TOF mass spectrometry) [Tanaka 2011]; 38091 Da (1 * 38091 + 1 * 14957, purified recombinant enzyme, calculated from amino acid sequence) [Tanaka 2011]
pH optimum in Hathewaya histolytica: 7.2 (hydrolysis of L-Arg methyl ester, in phosphate buffer) [Mitchell 1971]; 7.4-7.8 (hydrolysis of alpha-benzoyl-Arg ethyl ester) [Mitchell 1971, Mitchell 1968]; 7.4-7.8 (in phosphate or Tris-HCl buffer) [Mitchell 1971]; 7.3 (synthesis of carbobenzoxy-Arg-Gly-NH2) [Fortier 1986b]; 7.5 (synthesis of carbobenzoxy-Arg-Pro-NH2) [Fortier 1986b]; 7-7.2 (hydrolysis of alpha-N-benzoyl-Arg ethyl ester) [Gilles 1979]; 7 (hydrolysis of alpha-benzoyl-Arg ethyl ester) [Cole 1971]
pH range in Hathewaya histolytica: 6-8 (pH 6.0: about 35% of maximal activity, pH 8.5: about 70% of maximal activity, synthesis of carbobenzoxy-Arg-Gly-NH2) [Fortier 1986b]; 7-8.5 (pH 7.0: about 40% of maximal activity, pH 8.5: about 50% of maximal activity, synthesis of carbobenzoxy-Arg-Pro-NH2) [Fortier 1986b]; 6.5-8.5 (about 35% of maximal activity at pH 6.5 and at pH 8.5, hydrolysis of benzoyl-Arg ethyl ester) [Mitchell 1968]
Thermal stability in Hathewaya histolytica: Ca2+ depresses thermal inactivation [Mitchell 1971]
Stability in Hathewaya histolytica: Ca2+ stabilizes [Kembhavi 1991]
Cloning in Hathewaya histolytica: expression in Escherichia coli [Witte 1996, Witte 1994]; expression in Bacillus subtilis, the Clostridium histolyticum signal peptide is efficiently recognized by the Bacillus subtilis secretion apparatus [Witte 1994]; the enzyme is not transported to the Escherichia coli periplasm [Witte 1994]; wild-type and mutant enzyme H176A expressed in Escherichia coli [Labrou 2004]; expressed in Clostridium perfringens strains 13 and 13DELTA6 [Tanaka 2011]
Purification in Hathewaya histolytica: recombinant enzyme [Witte 1994]; ammonium sulfate precipitation, hydroxyapatite column chromatography, and benzamidine-Sepharose column chromatography [Tanaka 2011]; ammonium sulfate precipitation and hydrophobic interaction chromatography [Jankowska-Steifer 2011]
Application in Hathewaya histolytica: synthesis (the enzyme can be used for the high yielding synthesis of a variety of peptide bond using L-Arg and, to a lesser degree, L-Lys as substrates with L-amino acid amides or D-amino acid amides) [Fortier 1986b]; synthesis (efficient biocatalyst for the synthesis of peptide isosteres) [Gunther 2000]; medicine (influence of protease inhibitors aprotinin, phenylmethylsulfonyl fluoride, L-1-chloro-3-[4-tosylamido]-7-amino-2-heptanone, and chymostatin on toxicity of Clostridium histolyticum supernatant towards HeLa cells. Aprotinin has no effect, while the other inhibitors potentiate the cytotoxic activity of Clostridium histolyticum probybly by hindering the natural defense of cells. In addition, phenylmethylsulfonyl fluoride and L-1-chloro-3-[4-tosylamido]-7-amino-2-heptanone block clostripain enzymic activity) [Jozwiak 2005]; medicine (it is possible to isolate significant numbers of human islets combining collagenase only with clostripain. The supplementation with clostripain is an effective means to substantially reduce neutral protease activity, which significantly decreases survival and viability after culture) [Brandhorst 2019]; medicine (the addition of clostripain to the enzyme blend soundly improves islet yields and transplantation rates. It gently aids pancreas digestion and maintained proper islet functionality. The addition of clostripain to the enzyme blend is implemented into standard isolation protocols at the isolation centers in Uppsala and in Oslo) [Stahle 2015]; medicine (neutral protease derived from Clostridium histolyticum and clostripain, in combination with collagenase derived from the same bacteria, may effectively increase the isolation efficiency of pancreatic islet without affecting the quality of islets) [Dendo 2015]
Names used in Hathewaya histolytica: CLO [Tanaka 2011]

References:
[Nishimura 1993] Nishimura, J.S.; Ybarra, J.; Mann, C.J.; Mitchell, T. Sensitivity of Escherichia coli succinyl-CoA mutants at Trp beta 76 to clostripain and to trypsin. ADP and ATP protect against cleavage by clostripain at Arg beta 80 (1993), J. Biol. Chem., 268, 13717-13722.
[Mitchell 1971] Mitchell, W.M.; Harrington, W.F. Clostripain (1971), The Enzymes, 3rd Ed. (Boyer, P. D. , ed. ), 3, 699-719.
[Fortier 1986a] Fortier, G.; MacKenzie, S.L. Substrate- and stereo-specificities in clostripain-catalyzed peptide synthesis (1986), Biotechnol. Lett., 8, 873-876.
[Fortier 1986b] Fortier, G.; MacKenzie, S.L. Peptide bond synthesis by clostridiopeptidase B (1986), Biotechnol. Lett., 8, 777-782.
[Gilles 1984] Gilles, A.M.; Lecroisey, A.; Keil, B. Primary structure of alpha-clostripain light chain (1984), Eur. J. Biochem., 145, 469-476.
[Gilles 1979] Gilles, A.M.; Imhoff, J.M.; Keil, B. alpha-Clostripain. Chemical characterization, activity, and thiol content of the highly active form of clostripain (1979), J. Biol. Chem., 254, 1462-1468.
[Giroux 1978] Giroux, E.; Vargaftig, B.B. Clostridiopeptidase B inhibition by plasma marcroglobulins and microbial antiproteases (1978), Biochim. Biophys. Acta, 525, 429-437.
[Mitchell 1977] Mitchell, W.M. Cleavage at arginine residues by clostripain (1977), Methods Enzymol., 47, 165-170.
[Emöd 1977] Emöd, I.; Keil, B. Five Sepharose-bound ligands for the chromatographic purification of Clostridium collagenase and clostripain (1977), FEBS Lett., 77, 51-56.
[Kula 1976] Kula, M.R.; Hatef-Haghi, D.; Tauber-Finkelstein, M.; Shaltiel, S. Consecutive use of omega-aminoalkylagaroses. Resolution and purification of clostripain and collagenase from Clostridium histolyticum (1976), Biochem. Biophys. Res. Commun., 69, 389-396.
[Siffert 1976] Siffert, O.; Emöd, I.; Keil, B. Interaction of clostripain with natural trypsin inhibitors and its affinity labeling by Nalpha-p-nitrobenzyloxycarbonyl arginine chlormethyl ketone (1976), FEBS Lett., 66, 114-119.
[Cole 1971] Cole, P.W.; Murakami, K.; Inagami, T. Specificity and mechanism of clostripain catalysis (1971), Biochemistry, 10, 4246-4252.
[Encontre 1988] Encontre, I.; Parello, J. Chromatin core particle obtained by selective cleavage of histones H3 and H4 by clostripain (1988), J. Mol. Biol., 202, 673-676.
[Witte 1996] Witte, V.; Wolf, N.; Dargatz, H. Clostripain linker deletion variants yield active enzyme in Escherichia coli: a possible function of the linker peptide as intramolecular inhibitor of clostripain automaturation (1996), Curr. Microbiol., 33, 281-286.
[Mitchell 1968] Mitchell, W.M.; Harrington, W.F. Purification and properties of clostridiopeptidase B (Clostripain) (1968), J. Biol. Chem., 243, 4683-4692.
[Kembhavi 1991] Kembhavi, A.A.; Buttle, D.J.; Rauber, P.; Barrett, A.J. Clostripain: characterization of the active site (1991), FEBS Lett., 283, 277-280.
[Witte 1994] Witte, V.; Wolf, N.; Diefenthal, T.; Reipen, G.; Dargatz, H. Heterologous expression of the clostripain gene from Clostridium histolyticum in Escherichia coli and Bacillus subtilis: maturation of the clostripain precursor is coupled with self-activation (1994), Microbiology, 140, 1175-1182.
[Ullmann 1994] Ullmann, D.; Jakubke, H.D. Kinetic characterization of affinity chromatography purified clostripain (1994), Biol. Chem. Hoppe-Seyler, 375, 89-92.
[Beardshall 1992] Beardshall, K.; Deprez, P.; Playford, R.J.; Alexander.M.; Calam, J. Effect of chymotrypsin on human cholecystokinin release: use of clostripain in the validation of a new radioimmunoassay (1992), Regul. Pept., 40, 1-12.
[Labrou 2004] Labrou, N.E.; Rigden, D.J. The structure-function relationship in the clostripain family of peptidases (2004), Eur. J. Biochem., 271, 983-992.
[Gusman 2001] Gusman, H.; Grogan, J.; Kagan, H.M.; Troxler, R.F.; Oppenheim, F.G. Salivary histatin 5 is a potent competitive inhibitor of the cysteine proteinase clostripain (2001), FEBS Lett., 489, 97-100.
[Gunther 2000] Gunther, R.; Stein, A.; Bordusa, F. Investigations on the enzyme specificity of clostripain: a new efficient biocatalyst for the synthesis of peptide isosteres (2000), J. Org. Chem., 65, 1672-1679.
[Jozwiak 2005] Jozwiak, J.; Komar, A.; Jankowska, E.; Martirosian, G. Determination of the cytotoxic effect of Clostridium histolyticum culture supernatant on HeLa cells in the presence of protease inhibitors (2005), FEMS Immunol. Med. Microbiol., 45, 137-142.
[Guzik 2007] Guzik, K.; Bzowska, M.; Smagur, J.; Krupa, O.; Sieprawska, M.; Travis, J.; Potempa, J. A new insight into phagocytosis of apoptotic cells: proteolytic enzymes divert the recognition and clearance of polymorphonuclear leukocytes by macrophages (2007), Cell Death Differ., 14, 171-182.
[Bhattacharya 2011] Bhattacharya, A.K.; Rana, K.C.; Raut, D.S.; Mhaindarkar, V.P.; Khan, M.I. An efficient synthesis of benzodiazepinyl phosphonates as clostripain inhibitors via FeCl3 catalyzed four-component reaction (2011), Org. Biomol. Chem., 9, 5407-5413.
[Tanaka 2011] Tanaka, H.; Nariya, H.; Suzuki, M.; Houchi, H.; Tamai, E.; Miyata, S.; Okabe, A. High-level production and purification of clostripain expressed in a virulence-attenuated strain of Clostridium perfringens (2011), Protein Expr. Purif., 76, 83-89.
[Jankowska-Steifer 2011] Jankowska-Steifer, E.; Martirosian, G.; Ekiel, A.; Komar, A.; Wiechula, B.; Jozwiak, J.; Cieslik, P.; Moskalewski, S. Vacuolating, lethal, collagenase and clostripain activities of six reference ATCC Clostridium histolyticum strains (2011), World J. Microbiol. Biotechnol., 27, 1689-1694.
[Brandhorst 2019] Brandhorst, H.; Johnson, P.R.; Moench, J.; Kurfuerst, M.; Korsgren, O.; Brandhorst, D. Comparison of Clostripain and neutral protease as supplementary enzymes for human islet isolation (2019), Cell Transplant., 28, 176-184 .
[Stahle 2015] Stahle, M.; Foss, A.; Gustafsson, B.; Lempinen, M.; Lundgren, T.; Rafael, E.; Tufveson, G.; Korsgren, O.; Friberg, A. Clostripain, the missing link in the enzyme blend for efficient human islet isolation (2015), Transplant. Direct, 1, e19 .
[Dendo 2015] Dendo, M.; Maeda, H.; Yamagata, Y.; Murayama, K.; Watanabe, K.; Imura, T.; Inagaki, A.; Igarashi, Y.; Katoh, Y.; Ebina, M.; Fujimori, K.; Igarashi, K.; Ohuchi, N.; Satomi, S.; Goto, M. Synergistic effect of neutral protease and clostripain on rat pancreatic islet isolation (2015), Transplantation, 99, 1349-1355 .